Target: APP
Organism: Homo sapiens
Identifier: P05067
Protein name: Amyloid-beta precursor protein

Regulation collected from pathway and interaction resources:
1. APBB1 (Amyloid beta precursor protein binding family B member 1) acts on APP [AlzPathway, BioGRID, ELM, HINT, HPRD, InnateDB, IntAct, KEGG, LMPID, Lit-BM-17, REACH, SPIKE, Sparser; PMID 10799711, 12927332, 17828772, 23663107, 25397632, 9045663, 10373567, 18833287, 8887653, 9321393, 10081969, 12153398, 15044485, 16049941, 20205790, 23531501, 24284412, 33961781, 35914814, 9461550, 9837937, 11085987, 11517249, 8955346, 9799084, 21968187, 26045787, 31413325, 15331662, 16223726, 17368826, 18096514, 8855266, 32751526, 16713569]
2. CDK5 (Cyclin-dependent kinase 5) activates APP [HINT, HPRD, HPRD-phos, PhosphoPoint, PhosphoSite, REACH, RLIMS-P, SIGNOR, Sparser, Wang, dbPTM, iPTMnet, phosphoELM; PMID 21832049, 10936190, 15178331, 8764598, 10341243, 11146006, 11517218, 14557249, 14970211, 15944381, 16223726, 16554819, 16705182, 17085446, 17459339, 18833287, 21947912, 24610780, 12860412, 15917097, 19090995, 19455415, 22112898, 27012953, 27713242, 28008944, 30881282, 32121304, 34814918, 11877420, 8131745]
3. BACE1 (Beta-secretase 1) activates APP [BioGRID, HINT, HPRD, IntAct, SIGNOR, SPIKE, Wang; PMID 19251705, 28869759, 10531052, 10677483, 12901838, 22801501, 30538620, 31996371, 32814053, 10931940, 28923680, 20418918]
4. MAPK8IP1 (C-Jun-amino-terminal kinase-interacting protein 1) acts on APP [AlzPathway, DOMINO, HINT, HPRD, InnateDB, IntAct, Lit-BM-17, SPIKE, Sparser; PMID 12927332, 11517249, 11724784, 12917434, 20205790, 35914814, 12893827, 31413325, 16301330, 19602287, 17145710]
5. GSK3B (Glycogen synthase kinase-3 beta) acts on APP [HPRD, HPRD-phos, PhosphoPoint, PhosphoSite, REACH, RLIMS-P, SIGNOR, Sparser, iPTMnet, phosphoELM; PMID 10936190, 15178331, 8764598, 19154786, 22184106, 22898493, 23402899, 25581896, 26837733, 31417394]
6. PRKACA (cAMP-dependent protein kinase catalytic subunit alpha) acts on APP [PhosphoSite; PMID 21527912, 22267728, 25023775, 25556395, 27252381, 28031462, 30210271, 31097588]
7. APOE (Apolipoprotein E) activates APP [BioGRID, DIP, HINT, HPRD, IntAct, MPPI, Wang; PMID 10842709, 10428074, 26213366, 29950521, 9202294, 10559559, 17116874]
8. BACE2 (Beta-secretase 2) activates APP [HPRD, HPRD-phos, PhosphoSite, SIGNOR, SPIKE, Wang, iPTMnet, phosphoELM; PMID 10936190, 15178331, 8764598, 10605825, 10931940, 20418918]
9. CTSD (Cathepsin D) activates (majority of sources) or inhibits APP [HPRD, HPRD-phos, SIGNOR, SPIKE; PMID 8943232, 10605825, 10931940, 7523115, 8930981, 17112520]
10. KAT5 (Histone acetyltransferase KAT5) activates APP [BioGRID, Cui2007, HINT, HPRD, Lit-BM-17, Wang; PMID 12032152, 14699153, 15044485, 15331662, 16223726, 21832049]
11. CASP3 (Caspase-3) acts on APP [HINT, HPRD, HPRD-phos, InnateDB, IntAct; PMID 10409650, 8943232, 15178331, 25241761, 32814053]
12. FYN (Tyrosine-protein kinase Fyn) activates APP [HPRD, PhosphoSite, REACH, SIGNOR, Sparser, iPTMnet, phosphoELM; PMID 18089558, 19602287, 32751526, 33380425, 33466666]
13. MAPK10 (Mitogen-activated protein kinase 10) activates APP [HPRD, PhosphoSite, REACH, SIGNOR, Sparser, dbPTM, iPTMnet, phosphoELM; PMID 15936948, 22958823, 24610780, 11877420, 8131745]
14. MAPK8 (Mitogen-activated protein kinase 8) activates APP [HINT, HPRD, InnateDB, PhosphoSite, RLIMS-P, SIGNOR, Sparser, iPTMnet, phosphoELM; PMID 12917434, 21832049, 15936948, 20122754, 24610780]
15. TGFB1 (Transforming growth factor beta-1 proprotein) activates APP [HPRD, IntAct, Lit-BM-17, REACH, SPIKE, Wang; PMID 12867422, 2119582, 25241761, 21368882, 16189514]
16. GAPDH (Glyceraldehyde-3-phosphate dehydrogenase) acts on APP [HINT, HPRD, InnateDB, SPIKE; PMID 21244100, 21832049, 8473906, 16713569]
17. NUMB (Protein numb homolog) activates APP [Cui2007, HPRD, Lit-BM-17, NetPath, SPIKE, Wang; PMID 12011466, 21832049, 25241761, 16189514]
18. PIN1 (Peptidyl-prolyl cis-trans isomerase NIMA-interacting 1) acts on APP [HINT, HPRD, IntAct, LMPID, REACH; PMID 16554819, 32814053, 19602287, 32195254]
19. ADAM10 (Disintegrin and metalloproteinase domain-containing protein 10) activates APP [HINT, IntAct, SPIKE; PMID 30538620, 32814053, 12535668]
20. CDK1 (Cyclin-dependent kinase 1) acts on APP [HPRD, PhosphoSite, REACH, Sparser, iPTMnet, phosphoELM; PMID 22112898, 31892243, 8131745]
21. LRRK2 (Leucine-rich repeat serine/threonine-protein kinase 2) acts on APP [PhosphoSite, REACH; PMID 21151996, 28720718, 8131745]
22. NCSTN (Nicastrin) acts on APP [CancerCellMap, Cellinker, HINT, HPRD; PMID 12011466, 10993067, 30630874]
23. PITRM1 (Presequence protease, mitochondrial) inhibits APP [HINT, IntAct, SIGNOR; PMID 16849325, 24931469, 35383169]
24. PRKN (E3 ubiquitin-protein ligase parkin) inhibits APP [BioGRID, SIGNOR; PMID 19610108, 22954671, 32344772]
25. ABL1 (Tyrosine-protein kinase ABL1) activates APP [HPRD, PhosphoPoint, SPIKE, iPTMnet; PMID 11279131, 20841568]
26. ADAM17 (Disintegrin and metalloproteinase domain-containing protein 17) activates APP [SIGNOR, SPIKE; PMID 9774383, 12535668]
27. CASP6 (Caspase-6) activates APP [HPRD, InnateDB, SIGNOR, Wang; PMID 10438520, 10409650]
28. CASP8 (Caspase-8) activates APP [HINT, HPRD, InnateDB, Wang; PMID 10409650, 10911620]
29. CAV1 (Caveolin-1) acts on APP [Cellinker, HPRD, SPIKE; PMID 9553108, 16189514]
30. LRP1 (Prolow-density lipoprotein receptor-related protein 1) acts on APP [Cellinker, HPRD; PMID 12212791, 7543026]
31. NAE1 (NEDD8-activating enzyme E1 regulatory subunit) acts on APP [HINT, HPRD, KEGG, SPIKE; PMID 8626687, 16189514]
32. NTRK1 (High affinity nerve growth factor receptor) acts on APP [REACH, Sparser, iPTMnet; PMID 12150951, 31892243]
33. VPS35 (Vacuolar protein sorting-associated protein 35) acts on APP [HINT, REACH; PMID 21832049, 33636388]
34. ADAM9 (Disintegrin and metalloproteinase domain-containing protein 9) activates APP [SPIKE; PMID 12535668]
35. APH1A+NCSTN+PSEN1+PSENEN complex activates APP [SIGNOR; PMID 19958215]
36. CDK5RAP2 (CDK5 regulatory subunit-associated protein 2) activates APP [SIGNOR, iPTMnet; PMID 15178331]
37. CNTN4 (Contactin-4) acts on APP [Cellinker; PMID 32589946]
38. DAPK1 (Death-associated protein kinase 1) activates APP [REACH, SIGNOR; PMID 27094130]
39. GPC1 (Glypican-1) acts on APP [Cellinker, HPRD; PMID 15084524]
40. MYC (Myc proto-oncogene protein) activates APP [SPIKE; PMID 17093053]
41. NOTCH1 (Neurogenic locus notch homolog protein 1) activates APP [BioGRID, Wang; PMID 16175584]
42. PLD3 (5'-3' exonuclease PLD3) activates APP [SIGNOR; PMID 24336208]
43. PLK2 (Serine/threonine-protein kinase PLK2) activates APP [REACH, RLIMS-P, SIGNOR; PMID 28257888]
44. ROCK2 (Rho-associated protein kinase 2) acts on APP [PhosphoSite, REACH, iPTMnet; PMID 24305806]
45. SLIT2 (Slit homolog 2 protein) acts on APP [connectomeDB2020; PMID 28785723]
46. SNCB (Beta-synuclein) activates APP [HINT, HPRD, Wang; PMID 9163350]
47. SPON1 (Spondin-1) acts on APP [HPRD, connectomeDB2020; PMID 14983046]
48. SYVN1 (E3 ubiquitin-protein ligase synoviolin) inhibits APP [SIGNOR; PMID 29083378]
49. Signalling regulators without a cited paper, each inhibits APP: CBFA2T2, IAPP [Wang]
50. Signalling regulators without a cited paper, each activates APP: CD40LG, CHRM1, CTSB, FN1, RANBP9, RBSN, TGM1, UBL4A [Wang]
51. Signalling regulators without a cited paper, each acts on APP: IL1A [SPIKE]; MAPK9 [HPRD, PhosphoSite, iPTMnet, phosphoELM]
52. SP1 (Transcription factor Sp1) induces transcription of APP [DoRothEA-A, ENCODE-distal, ExTRI, HTRI, HTRIdb, RegNetwork, TRED, TRRUST, DoRothEA confidence A; PMID 14701757, 15673661, 18449948, 19049493, 21557719, 8015372, 8427604, 9361293]
53. FOSB+JUN complex induces transcription of APP [DoRothEA-A, ExTRI, HTRI, TRRUST; PMID 12890557, 15743889, 23546882, 2508093, 8015372, 8541835]
54. FOSB+JUNB complex induces transcription of APP [DoRothEA-A, ExTRI, HTRI, TRRUST; PMID 12890557, 15743889, 23546882, 2508093, 8015372, 8541835]
55. FOSB+JUND complex induces transcription of APP [DoRothEA-A, ExTRI, HTRI, TRRUST; PMID 12890557, 15743889, 23546882, 2508093, 8015372, 8541835]
56. FOSL1+JUN complex induces transcription of APP [DoRothEA-A, ExTRI, HTRI, TRRUST; PMID 12890557, 15743889, 23546882, 2508093, 8015372, 8541835]
57. FOSL1+JUNB complex induces transcription of APP [DoRothEA-A, ExTRI, HTRI, TRRUST; PMID 12890557, 15743889, 23546882, 2508093, 8015372, 8541835]
58. FOSL1+JUND complex induces transcription of APP [DoRothEA-A, ExTRI, HTRI, TRRUST; PMID 12890557, 15743889, 23546882, 2508093, 8015372, 8541835]
59. FOSL2+JUN complex induces transcription of APP [DoRothEA-A, ExTRI, HTRI, TRRUST; PMID 12890557, 15743889, 23546882, 2508093, 8015372, 8541835]
60. FOSL2+JUNB complex induces transcription of APP [DoRothEA-A, ExTRI, HTRI, TRRUST; PMID 12890557, 15743889, 23546882, 2508093, 8015372, 8541835]
61. FOSL2+JUND complex induces transcription of APP [DoRothEA-A, ExTRI, HTRI, TRRUST; PMID 12890557, 15743889, 23546882, 2508093, 8015372, 8541835]
62. FOS+JUN complex induces transcription of APP [DoRothEA-A, ExTRI, HTRI, TRRUST; PMID 12890557, 15743889, 23546882, 2508093, 8015372, 8541835]
63. FOS+JUNB complex induces transcription of APP [DoRothEA-A, ExTRI, HTRI, TRRUST; PMID 12890557, 15743889, 23546882, 2508093, 8015372, 8541835]
64. FOS+JUND complex induces transcription of APP [DoRothEA-A, ExTRI, HTRI, TRRUST; PMID 12890557, 15743889, 23546882, 2508093, 8015372, 8541835]
65. JUN complex induces transcription of APP [DoRothEA-A, ExTRI, HTRI, TRRUST; PMID 12890557, 15743889, 23546882, 2508093, 8015372, 8541835]
66. JUNB complex induces transcription of APP [DoRothEA-A, ExTRI, HTRI, TRRUST; PMID 12890557, 15743889, 23546882, 2508093, 8015372, 8541835]
67. JUNB+JUND complex induces transcription of APP [DoRothEA-A, ExTRI, HTRI, TRRUST; PMID 12890557, 15743889, 23546882, 2508093, 8015372, 8541835]
68. JUND complex induces transcription of APP [DoRothEA-A, ExTRI, HTRI, TRRUST; PMID 12890557, 15743889, 23546882, 2508093, 8015372, 8541835]
69. JUN+JUNB complex induces transcription of APP [DoRothEA-A, ExTRI, HTRI, TRRUST; PMID 12890557, 15743889, 23546882, 2508093, 8015372, 8541835]
70. JUN+JUND complex induces transcription of APP [DoRothEA-A, ExTRI, HTRI, TRRUST; PMID 12890557, 15743889, 23546882, 2508093, 8015372, 8541835]
71. CTCF (Transcriptional repressor CTCF) activates (majority of sources) or inhibits APP [DoRothEA-A, ENCODE-proximal, ExTRI, NTNU.Curated, ORegAnno, PAZAR, ReMap, SIGNOR, TRRUST, DoRothEA confidence A; PMID 10582586, 11706010, 9407128]
72. JUN (Transcription factor Jun) induces transcription of APP [DoRothEA-A, ExTRI, HTRI, HTRIdb, RegNetwork, TRED, TRRUST, DoRothEA confidence A; PMID 11677255, 8015372, 8063812]
73. ETS2 (Protein C-ets-2) induces transcription of APP [ExTRI, GEREDB, TRRUST, DoRothEA confidence D; PMID 12890557, 20036849]
74. SMAD4 (SMAD family member 4) induces transcription of APP [ExTRI, NTNU.Curated; PMID 12099698, 15242331]
75. STAT1 (Signal transducer and activator of transcription 1-alpha/beta) induces transcription of APP [ARACNe-GTEx, GEREDB, PAZAR, TRRUST, DoRothEA confidence A; PMID 19508864, 9841227]
76. TFAP2A (Transcription factor AP-2-alpha) induces transcription of APP [DoRothEA-A, ExTRI, HTRI, HTRIdb, TRRUST, DoRothEA confidence A; PMID 17651731, 9048735]
77. USF1 (Upstream stimulatory factor 1) induces transcription of APP [ExTRI, NTNU.Curated, RegNetwork, TRED, DoRothEA confidence D; PMID 8541835, 8717367]
78. CTNNB1 (Catenin beta-1) represses transcription of APP [TFactS; PMID 15979100]
79. FOXP3 (Forkhead box protein P3) regulates transcription of APP [HTRIdb; PMID 20554955]
80. HDAC9 (Histone deacetylase 9) represses transcription of APP [TRRUST; PMID 20145244]
81. MYC (Myc proto-oncogene protein) induces transcription of APP [DoRothEA-A, HTRI, HTRIdb, RegNetwork, TRED, DoRothEA confidence A; PMID 12695333]
82. NFIL3 (Nuclear factor interleukin-3-regulated protein) induces transcription of APP [TRRUST, DoRothEA confidence D; PMID 22947103]
83. SMAD2 (SMAD family member 2) induces transcription of APP [ExTRI, NTNU.Curated; PMID 15242331]
84. SMAD3 (SMAD family member 3) induces transcription of APP [ExTRI, NTNU.Curated; PMID 15242331]
85. TBP (TATA-box-binding protein) induces transcription of APP [DoRothEA-A, ENCODE-distal, HTRI, HTRIdb, TRRUST, DoRothEA confidence A; PMID 8015372]
86. hsa-miR-101-3p targets the mRNA of APP [miRTarBase; PMID 20395292, 21172309]
87. hsa-miR-20;hsa-miR-20a targets the mRNA of APP [miRTarBase; PMID 19110058, 20458444]
88. hsa-miR-106a targets the mRNA of APP [miRTarBase, miRecords; PMID 18684319]
89. hsa-miR-106b targets the mRNA of APP [miR2Disease, miRTarBase; PMID 19110058]
90. hsa-miR-144-3p targets the mRNA of APP [miRTarBase; PMID 27329039]
91. hsa-miR-16 targets the mRNA of APP [miRTarBase; PMID 26440600]
92. hsa-miR-17-5p targets the mRNA of APP [miRTarBase; PMID 19110058]
93. hsa-miR-520c-3p targets the mRNA of APP [miRTarBase, miRecords; PMID 18684319]
94. Small molecules without a cited paper, each acts on APP: 121513889, 30323 [CancerDrugsDB]
95. BACE1-AS acts on APP [LncRNADisease; PMID 18587408]
96. Cleavage at Glu612 by CTSD [SIGNOR; PMID 8943232]
97. Cleavage at Asp616 by CASP6 [SIGNOR; PMID 10438520]; BACE1 [SIGNOR; PMID 10931940]
98. Cleavage at Ala617 by CTSD [SIGNOR; PMID 8943232]
99. Cleavage at Glu618 by CTSD [SIGNOR; PMID 8943232]
100. Cleavage at Phe619 by CTSD [SIGNOR; PMID 8943232]
101. Cleavage at Phe634 by CTSD [SIGNOR; PMID 10605825, 8943232]; BACE2 [SIGNOR; PMID 10931940]
102. Cleavage at Phe635 by CTSD [SIGNOR; PMID 10605825]; BACE2 [SIGNOR; PMID 10931940]
103. Cleavage at Glu637 by CTSD [SIGNOR; PMID 8943232]
104. Cleavage at Asp638 by CTSD [SIGNOR; PMID 8943232]
105. Cleavage at Leu649 by CTSD [SIGNOR; PMID 10605825]
106. Phosphorylation at Thr654 by ROCK2 [PhosphoSite]
107. Cleavage at Ala657 by CTSD [SIGNOR; PMID 10605825]
108. Cleavage at Thr658 by CTSD [SIGNOR; PMID 10605825]
109. Cleavage at Thr663 by CTSD [SIGNOR; PMID 10605825]
110. Cleavage at Asp664 by CTSD [HPRD; PMID 8943232]; CASP3 [HPRD; PMID 8943232]
111. Cleavage at Leu664 by CTSD [SIGNOR; PMID 8943232]
112. Cleavage at Met666 by CTSD [SIGNOR; PMID 8943232]
113. Phosphorylation at Thr668 by GSK3B [HPRD, KEA; PMID 10936190, 15178331, 8764598]; CDK5 [KEA, PhosphoSite; PMID 10936190, 15178331, 8764598]; BACE2 [HPRD, KEA; PMID 10936190, 15178331, 8764598]; MAPK10 [PhosphoSite]; MAPK8 [PhosphoSite]; MAPK9 [PhosphoSite]
114. Phosphorylation at Ser679 by PRKACA [PhosphoSite]
115. Phosphorylation at Tyr682 by ABL1 [PhosphoSite]
116. Cleavage at Asp683 by CTSD [SIGNOR; PMID 8943232]
117. Phosphorylation at Thr724 by GSK3B [HPRD, KEA; PMID 10936190, 15178331, 8764598]; CDK5 [HPRD, KEA; PMID 10936190, 15178331, 8764598]; BACE2 [KEA; PMID 10936190, 15178331, 8764598]
118. Phosphorylation at Thr729 by ROCK2 [PhosphoSite, REACH; PMID 24305806]
119. Cleavage at Asp739 by CTSD [HPRD; PMID 8943232]
120. Phosphorylation at Thr743 by MAPK10 [HPRD, KEA, PhosphoSite, REACH, RLIMS-P, SIGNOR, Sparser, dbPTM, phosphoELM; PMID 10936190, 15178331, 8764598, 12860412, 15917097, 15936948, 19090995, 19455415, 22112898, 22958823, 24610780, 27012953, 27713242, 28008944, 30881282, 32121304, 34814918, 11877420, 8131745]; CDK5 [HPRD, KEA, PhosphoSite, REACH, RLIMS-P, SIGNOR, Sparser, dbPTM, phosphoELM; PMID 10936190, 15178331, 8764598, 12860412, 15917097, 15936948, 19090995, 19455415, 22112898, 22958823, 24610780, 27012953, 27713242, 28008944, 30881282, 32121304, 34814918, 11877420, 8131745]; GSK3B [HPRD, KEA, PhosphoSite, REACH, RLIMS-P, SIGNOR, Sparser, phosphoELM; PMID 10936190, 15178331, 8764598, 19154786, 22184106, 22898493, 23402899, 25581896, 26837733, 31417394]; MAPK8 [HPRD, PhosphoSite, RLIMS-P, SIGNOR, Sparser, phosphoELM; PMID 12917434, 15936948, 20122754, 24610780]; BACE2 [HPRD, KEA, PhosphoSite, phosphoELM; PMID 10936190, 15178331, 8764598]; CDK1 [HPRD, PhosphoSite, REACH, Sparser, phosphoELM; PMID 22112898, 31892243, 8131745]; PLK2 [REACH, RLIMS-P, SIGNOR; PMID 28257888]; DAPK1 [REACH, SIGNOR; PMID 27094130]; CDK5RAP2 [SIGNOR; PMID 15178331]; LRRK2 [PhosphoSite, REACH; PMID 28720718]; MAPK9 [HPRD, PhosphoSite, phosphoELM]
121. Phosphorylation at Tyr757 by FYN [HPRD, PhosphoSite, REACH, SIGNOR, Sparser, phosphoELM; PMID 32751526, 33380425, 33466666, 18089558]
122. Binding partners, no direction known: A2M [DIP, HINT, Lit-BM-17; PMID 9501253, 21163940]; ABCF1 [HINT, InnateDB; PMID 21244100, 21832049]; ACHE [DIP, HINT, HPRD; PMID 9325095, 12427014]; ACTB [HINT, InnateDB, IntAct, SPIKE; PMID 16049941, 32814053, 17145710]; AICDA [HINT, InnateDB; PMID 21244100, 21832049]; AIFM3 [HINT, InnateDB; PMID 21244100, 21832049]; ANKS6 [HINT, InnateDB; PMID 21244100, 21832049]; ANKZF1 [HINT, InnateDB; PMID 21244100, 21832049]; APBA3 [HINT, HPRD, IntAct, Lit-BM-17, MPPI; PMID 10049767, 12196555, 33961781, 32814053]; APBB2 [BioGRID, HINT, HPRD, IntAct, Lit-BM-17, SPIKE; PMID 14527950, 33961781, 35914814, 8855266, 31413325, 26186194, 16189514]; APBB3 [HINT, HPRD, IntAct, Lit-BM-17, SPIKE; PMID 10081969, 12153398, 20205790, 33961781, 35914814, 9461550, 14527950, 31413325, 32814053, 16189514]; APOA1 [HINT, IntAct, Lit-BM-17, SPIKE; PMID 11297421, 21832049, 7802646, 32814053, 17145710]; APP [BioGRID, DIP, HINT, IntAct, Lit-BM-17, NetPath; PMID 23261462, 23755257, 23895422, 20212142, 21113149, 24462250, 8700886, 9889152, 15834427, 16286452, 16293696, 17239395, 18805418, 19015532, 19549187, 19754881, 20573181, 20818335, 21205198, 2125487, 21320494, 21527912, 21949245, 22036569, 22200570, 22403062, 22584060, 23103738, 23106396, 23353684, 23416305, 23551356, 23603391, 23907009, 24034249, 24065130, 24390130, 24720730, 25395337, 25528641, 25543257, 25938662, 26351699, 26898943, 26967810, 27355699, 27469165, 28570778, 28882996, 29934309, 31097588, 31612856, 31664019, 32541820, 32584538, 32749391, 33237748, 33431654, 35025654, 36611124, 36893281, 37482658, 37973869, 38049918, 38100415, 38158175, 38292607, 38351005, 38553642, 38615725, 9321393, 16193067, 16492752, 17116874, 18059284, 18463291, 18483195, 18499799, 18559859, 19164538, 19242475, 19264960, 19304802, 19458258, 19706468, 19706519, 19805234, 19841277, 20133839, 20133875, 20308552, 20383142, 22179788, 22547798, 22854022, 23907583, 24052308, 25686087, 25732184, 26436840, 26812143, 28219245, 28282805, 28650319, 28750690, 29990310, 30158114, 31287614, 12011466]; APPBP2 [HINT, HPRD, Lit-BM-17, SPIKE; PMID 9843960, 19570594, 16189514]; ARL4D [HINT, InnateDB; PMID 21244100, 21832049]; ATP5F1C [HINT, InnateDB; PMID 21244100, 21832049]; AURKA [HINT, InnateDB; PMID 21244100, 21832049]; AVPI1 [HINT, InnateDB; PMID 21244100, 21832049]; BBX [HINT, InnateDB; PMID 21244100, 21832049]; BCAP31 [HINT, HPRD, Lit-BM-17; PMID 12529377]; BGN [BioGRID, HINT, HPRD, SPIKE; PMID 7793988, 19542224, 16189514]; BLMH [HINT, HPRD, Lit-BM-17, SPIKE; PMID 10973933, 11350084, 16189514]; C1orf87 [HINT, InnateDB; PMID 21244100, 21832049]; CALR [BioGRID, HPRD, IntAct, Lit-BM-17, SPIKE; PMID 11378243, 25241761, 32814053, 15896298, 16189514]; CARF [HINT, InnateDB; PMID 21244100, 21832049]; CARNMT1 [HINT, InnateDB; PMID 21244100, 21832049]; CAT [HINT, InnateDB, Lit-BM-17; PMID 10567208, 21832049]; CCDC59 [HINT, InnateDB; PMID 21244100, 21832049]; CCDC60 [HINT, InnateDB; PMID 21244100, 21832049]; CDC20 [HINT, InnateDB; PMID 21244100, 21832049]
123. Binding partners, no direction known: CDK17 [HINT, InnateDB; PMID 21244100, 21832049]; CDKL3 [HINT, InnateDB; PMID 21244100, 21832049]; CELF2 [HINT, InnateDB; PMID 21244100, 21832049]; CHRNA7 [HINT, HPRD, IntAct, SPIKE; PMID 10681545, 28750690, 32814053, 17145710]; CLIP4 [HINT, InnateDB; PMID 21244100, 21832049]; CLU [BioGRID, HINT, HPRD, IntAct; PMID 26884339, 34298087, 8328966, 23805218, 7802646, 9228033, 8752142, 22179788]; COL25A1 [HINT, HPRD; PMID 11927537, 15522881]; COL4A6 [HINT, HPRD, SPIKE; PMID 21832049, 9136074, 16189514]; CRYAB [BioGRID, HINT, HPRD, InnateDB, IntAct, Lit-BM-17, SPIKE; PMID 16053447, 17046756, 21961594, 16049941, 23106396, 26458046, 32814053, 17145710]; CSNK1D [HINT, InnateDB; PMID 21244100, 21832049]; CSNK1E [HINT, InnateDB; PMID 21244100, 21832049]; CSNK2A1 [HINT, InnateDB; PMID 21832049]; CTNNA1 [HINT, InnateDB; PMID 21244100, 21832049]; CTNND1 [HINT, InnateDB; PMID 21244100, 21832049]; CUL3 [HINT, InnateDB; PMID 21244100, 21832049]; DAB1 [AlzPathway, ELM, HINT, HPRD, LMPID; PMID 12927332, 10373567, 18833287, 8887653, 9321393, 10460257, 21832049, 9837937]; DDX18 [HINT, InnateDB; PMID 21244100, 21832049]; DDX43 [HINT, InnateDB; PMID 21244100, 21832049]; DDX55 [HINT, InnateDB; PMID 21244100, 21832049]; DEDD [HINT, InnateDB; PMID 21244100, 21832049]; DHX58 [HINT, InnateDB; PMID 21244100, 21832049]; DNAH1 [InnateDB, SPIKE; PMID 16049941, 17145710]; DNM1 [InnateDB, SPIKE; PMID 16049941, 17145710]; DNM2 [HINT, InnateDB; PMID 21244100, 21832049]; DYRK2 [HINT, InnateDB; PMID 21244100, 21832049]; EGFR [HINT, Lit-BM-17; PMID 24658140, 25402006]; EIF2S2 [HINT, InnateDB; PMID 21244100, 21832049]; ELK1 [HINT, InnateDB; PMID 21244100, 21832049]; EME1 [HINT, InnateDB; PMID 21832049, 33961781]; EPB41L2 [HINT, InnateDB; PMID 21244100, 21832049]
124. Binding partners, no direction known: ETV3 [HINT, InnateDB; PMID 21244100, 21832049]; F12 [HPRD, SPIKE; PMID 11589915, 16189514]; FAM32A [HINT, InnateDB; PMID 21244100, 21832049]; FANCM [HINT, InnateDB; PMID 21244100, 21832049]; FBLN1 [HPRD, Lit-BM-17, SPIKE; PMID 11238726, 16713569]; FGF12 [HINT, InnateDB; PMID 21244100, 21832049]; FKBP1A [HINT, InnateDB; PMID 21832049]; FLOT1 [HPRD, Lit-BM-17; PMID 16480949]; FLOT2 [HINT, InnateDB; PMID 21832049]; GFAP [HINT, InnateDB, SPIKE; PMID 16049941, 21832049, 17145710]; GIMAP4 [HINT, InnateDB; PMID 21244100, 21832049]; GNL2 [HINT, InnateDB; PMID 21244100, 21832049]; GPANK1 [HINT, InnateDB; PMID 21244100, 21832049]; GRB2 [ELM, HINT, HPRD, InnateDB, LMPID, SPIKE; PMID 22001015, 12485888, 15341520, 17314098, 19602287]; GTF2E2 [HINT, InnateDB; PMID 21244100, 21832049]; GTPBP1 [HINT, InnateDB; PMID 21244100, 21832049]; H2AC18 [HINT, InnateDB; PMID 21244100, 21832049]; H2BC14 [HINT, InnateDB; PMID 21244100, 21832049]; HADHB [HPRD, SPIKE; PMID 11430884, 16189514]; HDAC4 [HINT, InnateDB; PMID 21244100, 21832049]; HGS [HINT, InnateDB; PMID 19019082, 21244100, 21832049]; HK1 [HINT, InnateDB; PMID 21244100, 21832049]; HMOX2 [HPRD, SPIKE; PMID 12057765, 16189514]; HOMER2 [HPRD, InnateDB; PMID 18387811, 21832049]; HOMER3 [HPRD, InnateDB; PMID 18387811, 21832049]; HP1BP3 [HINT, InnateDB; PMID 21244100, 21832049]; HSD17B10 [HINT, HPRD, IntAct, Lit-BM-17, SPIKE; PMID 9338779, 10371197, 15087549, 32814053, 16189514]; HSP90AA1 [HINT, InnateDB, IntAct, SPIKE; PMID 16049941, 32814053, 17145710]; HSPA5 [HINT, IntAct; PMID 33961781, 32814053]; HSPA8 [BioGRID, HINT, InnateDB, IntAct, SPIKE; PMID 21150129, 9920821, 16049941, 32814053, 17145710]
125. Binding partners, no direction known: HSPD1 [HINT, InnateDB; PMID 21832049]; HSPG2 [HPRD, SPIKE; PMID 9136074, 16713569]; IDE [HINT, HPRD, IntAct; PMID 17051221, 19896952, 9830016]; IER3 [HINT, InnateDB; PMID 21244100, 21832049]; IMP4 [HINT, InnateDB; PMID 21244100, 21832049]; ING2 [HINT, InnateDB; PMID 21244100, 21832049]; IQCH [HINT, InnateDB; PMID 21244100, 21832049]; ITM2B [HINT, HPRD, IntAct; PMID 16027166, 34446781, 32814053]; JUN [HINT, IntAct, Lit-BM-17; PMID 20195357, 32814053]; KCNAB1 [HINT, InnateDB; PMID 21244100, 21832049]; KCNN3 [HINT, InnateDB; PMID 21244100, 21832049]; KCTD18 [HINT, InnateDB; PMID 21244100, 21832049]; KIF2C [HINT, InnateDB; PMID 21244100, 21832049]; KIF3A [HINT, InnateDB; PMID 21244100, 21832049]; KIF3B [HINT, InnateDB; PMID 21244100, 21832049]; KLC1 [BioGRID, HPRD; PMID 11144355, 17332754]; KLC2 [HINT, InnateDB; PMID 21244100, 21832049]; KLC4 [HINT, InnateDB; PMID 21244100, 21832049]; KLF12 [HINT, InnateDB; PMID 21244100, 21832049]; KLK6 [HINT, IntAct; PMID 12878203, 29934309, 32814053]; LNX1 [HINT, InnateDB; PMID 21244100, 21832049]; LRRC8D [HINT, InnateDB; PMID 21244100, 21832049]; MAP1LC3A [BioGRID, InnateDB; PMID 25126727, 21832049]; MAP3K5 [InnateDB, Lit-BM-17, SPIKE; PMID 16049941, 25241761, 17145710]; MAPK7 [HINT, InnateDB; PMID 21244100, 21832049]; MAPRE1 [HINT, Lit-BM-17; PMID 20205790, 21832049]; MBP [InnateDB, SPIKE; PMID 16049941, 17145710]; MCM7 [HINT, InnateDB; PMID 21244100, 21832049]; MMP2 [HINT, IntAct; PMID 21813640, 25897080, 28106549]; MRM3 [HINT, InnateDB; PMID 21244100, 21832049]
126. Binding partners, no direction known: MRPL34 [HINT, InnateDB; PMID 21244100, 21832049]; MRPL35 [HINT, InnateDB; PMID 21244100, 21832049]; MRPL49 [HINT, InnateDB; PMID 21244100, 21832049]; MRPS18A [HINT, InnateDB; PMID 21244100, 21832049]; MTG1 [HINT, InnateDB; PMID 21244100, 21832049]; MYBBP1A [HINT, InnateDB; PMID 21244100, 21832049]; NEFL [HINT, InnateDB, Lit-BM-17, SPIKE; PMID 16049941, 25241761, 17145710]; NF1 [HPRD, Lit-BM-17; PMID 16374483]; NOB1 [HINT, InnateDB; PMID 21244100, 21832049]; NOL7 [HINT, InnateDB; PMID 21244100, 21832049]; NOLC1 [HINT, InnateDB; PMID 21244100, 21832049]; NSD2 [HINT, InnateDB; PMID 21244100, 21832049]; NSF [InnateDB, SPIKE; PMID 16049941, 17145710]; NUAK2 [HINT, InnateDB; PMID 21244100, 21832049]; NUMBL [Cui2007, HPRD, NetPath, SPIKE, Wang; PMID 12011466]; NUSAP1 [HINT, InnateDB; PMID 21244100, 21832049]; OCEL1 [HINT, InnateDB; PMID 21244100, 21832049]; OLFML2A [HINT, InnateDB; PMID 21244100, 21832049]; OR2W1 [HINT, InnateDB; PMID 21244100, 21832049]; OSBPL11 [HINT, InnateDB; PMID 21244100, 21832049]; OTX2 [HINT, InnateDB; PMID 21244100, 21832049]; PAK6 [HINT, InnateDB; PMID 21244100, 21832049]; PCBD2 [HINT, InnateDB; PMID 21244100, 21832049]; PDIA3 [BioGRID, HINT, IntAct; PMID 15896298, 21832049, 32814053]; PDZD4 [HINT, InnateDB; PMID 21244100, 21832049]; PGAM1 [HINT, InnateDB, IntAct, SPIKE; PMID 16049941, 32814053, 17145710]; PHF7 [HINT, InnateDB; PMID 21244100, 21832049]; PIMREG [HINT, InnateDB; PMID 21244100, 21832049]; PLEKHG2 [HINT, InnateDB; PMID 21244100, 21832049]; PLK1 [HINT, InnateDB; PMID 21244100, 21832049]
127. Binding partners, no direction known: PLSCR1 [HINT, InnateDB; PMID 21832049]; PNKD [HINT, InnateDB; PMID 21244100, 21832049]; POLD3 [HINT, InnateDB; PMID 21244100, 21832049]; PP2D1 [HINT, InnateDB; PMID 21244100, 21832049]; PPAN [HINT, InnateDB; PMID 21244100, 21832049]; PPFIBP2 [HINT, InnateDB; PMID 21244100, 21832049]; PPIA [HINT, InnateDB, IntAct, SPIKE; PMID 16049941, 21832049, 32814053, 17145710]; PPID [HPRD, InnateDB; PMID 18806802, 21832049]; PRNP [HINT, IntAct, Lit-BM-17, SPIKE; PMID 16286452, 24028865, 23907583, 32814053, 23236467, 17145710]; PRNP [HINT, IntAct, Lit-BM-17, SPIKE; PMID 16286452, 24028865, 23907583, 32814053, 23236467, 17145710]; PRR14 [HINT, InnateDB; PMID 21244100, 21832049]; PRSS3 [HINT, HPRD; PMID 20861008, 26957636, 30258049, 30700553, 11827488]; PSEN1 [BioGRID, CancerCellMap, HINT, HPRD, IntAct, Lit-BM-17, MPPI, SPIKE; PMID 23209290, 12011466, 10078972, 21115843, 28351972, 30630874, 9223340, 10593990, 21163940, 11083918, 16189514]; PSEN2 [CancerCellMap, HINT, HPRD, IntAct, Lit-BM-17, MPPI; PMID 12011466, 10078972, 9223340, 32814053, 21163940]; PSRC1 [HINT, InnateDB; PMID 21244100, 21832049]; PTPN12 [HINT, InnateDB; PMID 21244100, 21832049]; PTTG2 [HINT, InnateDB; PMID 21244100, 21832049]; RAD51AP1 [HINT, InnateDB; PMID 21244100, 21832049]; RBM42 [HINT, InnateDB; PMID 21244100, 21832049]; RNF32 [HINT, InnateDB, Lit-BM-17; PMID 21244100, 21832049, 21163940]; RPL30 [HINT, InnateDB; PMID 21244100, 21832049]; RPL31 [HINT, InnateDB; PMID 21244100, 21832049]; RPL36 [HINT, InnateDB; PMID 21244100, 21832049]; RPL41 [HINT, InnateDB; PMID 21244100, 21832049]; RPS10 [HINT, InnateDB; PMID 21244100, 21832049]; RPS11 [HINT, InnateDB; PMID 21244100, 21832049]; RPS16 [HINT, InnateDB; PMID 21244100, 21832049]; RPS19 [HINT, InnateDB; PMID 21244100, 21832049]; RPUSD2 [HINT, InnateDB; PMID 21244100, 21832049]; RTF1 [HINT, InnateDB; PMID 21244100, 21832049]
128. Binding partners, no direction known: SART1 [HINT, InnateDB; PMID 21244100, 21832049]; SCEL [HINT, InnateDB; PMID 21244100, 21832049]; SDC1 [HINT, InnateDB; PMID 21832049]; SECISBP2 [HINT, InnateDB; PMID 21244100, 21832049]; SENP2 [HINT, InnateDB; PMID 21244100, 21832049]; SEPTIN5 [HINT, InnateDB; PMID 21832049]; SERPINA3 [HPRD, SPIKE; PMID 10048303, 2190106, 16189514]; SERPIND1 [HINT, InnateDB; PMID 21244100, 21832049]; SHC3 [HINT, HPRD, IntAct; PMID 11877420, 32814053]; SMAD3 [HINT, InnateDB; PMID 21832049]; SNCA [BioGRID, HINT, HPRD, IntAct, Lit-BM-17; PMID 7568089, 9163350, 18769546, 21832049, 25241761, 32814053]; SNRNP70 [HINT, InnateDB; PMID 21244100, 21832049]; SOCS5 [HINT, InnateDB; PMID 21244100, 21832049]; SPTAN1 [InnateDB, SPIKE; PMID 16049941, 17145710]; SPZ1 [HINT, InnateDB; PMID 21244100, 21832049]; STXBP1 [HINT, InnateDB, IntAct, SPIKE; PMID 16049941, 21832049, 32814053, 17145710]; SURF2 [HINT, InnateDB; PMID 21244100, 21832049]; TAB2 [HINT, InnateDB; PMID 21244100, 21832049]; TAF1B [HINT, InnateDB; PMID 21244100, 21832049]; TAF6 [HINT, InnateDB; PMID 21244100, 21832049]; TAF9 [HINT, Lit-BM-17; PMID 20195357, 21832049]; TBPL1 [HINT, InnateDB; PMID 21244100, 21832049]; TCEANC [HINT, InnateDB; PMID 21244100, 21832049]; TCF19 [HINT, InnateDB; PMID 21244100, 21832049]; TGFB2 [HINT, HPRD, IntAct, Lit-BM-17, SPIKE; PMID 12867422, 2119582, 25241761, 17145710]; TGFBR2 [HINT, InnateDB; PMID 21244100, 21832049]; TGM2 [HINT, IntAct, Lit-BM-17; PMID 19542224, 21832049, 28106549]; TIGD1 [HINT, InnateDB; PMID 21244100, 21832049]; TK1 [HINT, InnateDB; PMID 21832049]; TM2D1 [HINT, HPRD, Lit-BM-17; PMID 11278849]
129. Binding partners, no direction known: TP53BP2 [HINT, HPRD, Lit-BM-17, SPIKE; PMID 11278849, 17145710]; TRAF3IP1 [HINT, InnateDB; PMID 21244100, 21832049]; TRIM41 [HINT, InnateDB; PMID 21244100, 21832049]; TRMT2A [HINT, InnateDB; PMID 21244100, 21832049]; TSLP [HINT, InnateDB; PMID 21244100, 21832049]; TSPYL1 [HINT, InnateDB; PMID 21244100, 21832049]; TTLL7 [HINT, InnateDB; PMID 21244100, 21832049]; TTR [DIP, HINT, IntAct; PMID 8915609, 18272491, 30213975]; TUBB [HINT, InnateDB, IntAct, SPIKE; PMID 16049941, 21832049, 32814053, 17145710]; UBQLN1 [BioGRID, HINT, Lit-BM-17; PMID 16945923, 21852239]; UCHL1 [HINT, InnateDB, IntAct, SPIKE; PMID 16049941, 32814053, 17145710]; UTP4 [HINT, InnateDB; PMID 21244100, 21832049]; VCY1B [HINT, InnateDB; PMID 21244100, 21832049]; WDR5 [HINT, InnateDB; PMID 21244100, 21832049]; YWHAZ [HINT, InnateDB, SPIKE; PMID 16049941, 21832049, 17145710]; ZC3H3 [HINT, InnateDB; PMID 21244100, 33961781, 21832049]; ZFC3H1 [HINT, IntAct; PMID 21832049, 26496610, 35914814, 31413325]; ZNF2 [HINT, InnateDB; PMID 21244100, 21832049]; ZNF22 [HINT, InnateDB; PMID 21244100, 21832049]; ZNF365 [HINT, InnateDB; PMID 21244100, 21832049]; ZNF365 [HINT, InnateDB; PMID 21244100, 21832049]; ZNF574 [HINT, InnateDB; PMID 21244100, 21832049]; ZNF622 [HINT, InnateDB; PMID 21244100, 21832049]; ZNF684 [HINT, InnateDB; PMID 21244100, 21832049]; ZNF740 [HINT, InnateDB; PMID 21244100, 21832049]; ZNF92 [HINT, IntAct; PMID 33961781, 35914814, 31413325]

Intercellular roles and location: adhesion, cell adhesion, cell surface, cell surface ligand, extracellular, intracellular, plasma membrane, plasma membrane transmembrane, receptor, secreted, transmembrane, transmembrane predicted
SIGNOR pathways: Alzheimer
NetPath pathways: Epidermal growth factor receptor (EGFR); Fibroblast growth factor-1 (FGF1); Notch